phostebupirim
Homo sapiens, Comparative Toxicogenomics Database, MeSH C000597695

Phostebupirim metabolite results in decreased activity of protein:
- ACHE (PMID 30625376)

Phostebupirim results in decreased activity of protein:
- ACHE (PMID 30625376)

Phostebupirim metabolite affects the activity of protein:
- TP53 (PMID 35435491)
